trans-zeatin biosynthesis

Source: MetaCyc pathway diagram

Identifier: PWY-2681

Processes:
1. ATP + DMAPP + H+ => N6-(Δ2-isopentenyl)-adenosine 5'-triphosphate + diphosphate
   catalysed by: adenylate isopentenyltransferase [cytoplasm]
2. H2O + N6-(Δ2-isopentenyl)-adenosine 5'-triphosphate + NADP+ => trans-zeatin riboside triphosphate + NADPH + H+
   catalysed by: CYP735A2; cytokinin trans-hydroxylase
3. H2O + trans-zeatin riboside triphosphate => 2 H+ + trans-zeatin riboside diphosphate + phosphate
4. DMAPP + ADP => N6-(Δ2-isopentenyl)-adenosine 5'-diphosphate + diphosphate
   catalysed by: adenylate isopentenyltransferase [cytoplasm]; IPT7 [mitochondrion]
5. N6-(Δ2-isopentenyl)-adenosine 5'-diphosphate + NADP+ + H2O => trans-zeatin riboside diphosphate + H+ + NADPH
   catalysed by: cytokinin trans-hydroxylase; CYP735A2
6. trans-zeatin riboside diphosphate + H2O => H+ + trans-zeatin riboside monophosphate + phosphate
7. AMP + DMAPP => N6-(Δ2-isopentenyl)-adenosine 5'-monophosphate + diphosphate
   catalysed by: IPT5 [plastid]; IPT [plastid] (inhibited by GTP [plastid], ADP [plastid], GDP [plastid], ATP [plastid]); IPT3 [plastid]; IPT8 [plastid]; IPT7 [mitochondrion]
8. NADP+ + H2O + N6-(Δ2-isopentenyl)-adenosine 5'-monophosphate => H+ + NADPH + trans-zeatin riboside monophosphate
   catalysed by: CYP735A2 (inhibited by metyrapone); cytokinin trans-hydroxylase (inhibited by metyrapone)
9. H2O + trans-zeatin riboside monophosphate => trans-zeatin + D-ribofuranose 5-phosphate
   catalysed by: trans-zeatin riboside monophosphate phosphoribohydrolase [multifunctional]
10. H2O + N6-(Δ2-isopentenyl)-adenosine 5'-monophosphate => D-ribofuranose 5-phosphate + N6-dimethylallyladenine
   catalysed by: trans-zeatin riboside monophosphate phosphoribohydrolase [multifunctional]
11. N6-dimethylallyladenine + A + H2O => trans-zeatin + A(H2)
